Membrane Metabolism in Mycobacterium tuberculosis H37Rv
Subsystem of iNJ661, a genome-scale metabolic model of Mycobacterium tuberculosis H37Rv. It holds 103 reactions and 47 genes.

1. Phosphatidylglycerol phosphate phosphatase (n-C16:0) (PGPP160), EC 3.1.3.27
   H2O + Phosphatidylglycerophosphate (dihexadecanoyl, n-C16:0) -> Phosphatidylglycerol (dihexadecanoyl, n-C16:0) + Phosphate  (cytosol)

2. SALCS
   Chorismate -> Pyruvate + Salicylate  (cytosol)
   Genes: mbtI

3. MCBTS3
   ATP + (R)-3-Hydroxybutanoate + 2 L-Lysine + 2 NADP+ + 3.5 O2 + Octanoyl-CoA (n-C8:0CoA) + Salicylate + L-Serine -> ADP + Carboxymycobactin T (R=8 carbon, final carbon is carboxyl group) + CO2 + CoA + 5 H2O + 2 H+ + 2 NADPH + Phosphate  (cytosol)
   Genes: mbtA and mbtF and mbtE and mbtB and mbtC and mbtG and mbtD

4. MCBTS2
   ATP + (R)-3-Hydroxybutanoate + H+ + 2 L-Lysine + 2 O2 + Octadecenoyl-CoA (n-C18:1CoA) + Salicylate + L-Serine -> ADP + CO2 + CoA + 5 H2O + Mycobactin T + Phosphate  (cytosol)
   Genes: mbtA and mbtF and mbtE and mbtB and mbtC and mbtG and mbtD

5. MCBTS
   ATP + (R)-3-Hydroxybutanoate + H+ + 2 L-Lysine + 2 O2 + Octadecenoyl-CoA (n-C18:1CoA) + Salicylate + L-Threonine -> ADP + CO2 + CoA + 5 H2O + Mycobactin S + Phosphate  (cytosol)
   Genes: mbtA and mbtF and mbtE and mbtB and mbtC and mbtG and mbtD

6. UDP-MurNAc Hydroxylase (UAMRH)
   H+ + NADPH + O2 + UDP-N-acetylmuramate -> H2O + NADP+ + UDP-N-glycolylmuramate  (cytosol)
   Genes: Rv3818

7. Alpha,alpha-trehalose-phosphate synthase (UDP-forming) (TRE6PS), EC 2.4.1.15
   D-Glucose 6-phosphate + UDPglucose -> H+ + Alpha,alpha'-Trehalose 6-phosphate + UDP  (cytosol)
   Genes: otsA

8. Trehalose-phosphatase (TRE6PP), EC 3.1.3.12
   H2O + Alpha,alpha'-Trehalose 6-phosphate -> Phosphate + Trehalose  (cytosol)
   Genes: otsB2 and otsB1

9. TDMS4
   2 H+ + Keto mycolate (2 cyclopropanated rings) + Mycolate (2 cyclopropanated rings) + Trehalose -> 2 H2O + Trehalose dimycolate (alpha mycolate + methoxymycolate)  (cytosol)

10. TMHAS6
   Trehalose dimycolate (alpha mycolate + ketomycolate) + Trehalose dimycolate (alpha mycolate + methoxymycolate) + Trehalose -> 2 H2O + Tetramycolyl hexaarabinoside (tdm3 + tdm4 + tre) (Mtb)  (cytosol)

11. TMHAS5
   Trehalose dimycolate (alpha mycolate + methoxymycolate) + Trehalose dimycolate (alpha mycolate + methoxymycolate) + Trehalose -> 2 H2O + Tetramycolyl hexaarabinoside (tdm2 + tdm4 + tre) (Mtb)  (cytosol)

12. TMHAS3
   Trehalose dimycolate (alpha mycolate + methoxymycolate) + Trehalose dimycolate (alpha mycolate + methoxymycolate) + Trehalose -> 2 H2O + Tetramycolyl hexaarabinoside (tdm1 + tdm4 + tre) (Mtb)  (cytosol)

13. TDMS3
   2 H+ + Keto mycolate (1 cyclopropanated rings) + Mycolate (2 cyclopropanated rings) + Trehalose -> 2 H2O + Trehalose dimycolate (alpha mycolate + ketomycolate)  (cytosol)

14. TMHAS4
   Trehalose dimycolate (alpha mycolate + methoxymycolate) + Trehalose dimycolate (alpha mycolate + ketomycolate) + Trehalose -> 2 H2O + Tetramycolyl hexaarabinoside (tdm2 + tdm3 + tre) (Mtb)  (cytosol)

15. TMHAS2
   Trehalose dimycolate (alpha mycolate + methoxymycolate) + Trehalose dimycolate (alpha mycolate + ketomycolate) + Trehalose -> 2 H2O + Tetramycolyl hexaarabinoside (tdm1 + tdm3 + tre) (Mtb)  (cytosol)

16. TDMS2
   2 H+ + Methoxy mycolate (1 cyclopropanated ring) + Mycolate (2 cyclopropanated rings) + Trehalose -> 2 H2O + Trehalose dimycolate (alpha mycolate + methoxymycolate)  (cytosol)

17. TMHAS1
   Trehalose dimycolate (alpha mycolate + methoxymycolate) + Trehalose dimycolate (alpha mycolate + methoxymycolate) + Trehalose -> 2 H2O + Tetramycolyl hexaarabinoside (tdm1 + tdm2 +tre) (Mtb)  (cytosol)

18. TDMS1
   2 H+ + Methoxy mycolate (2 cyclopropanated rings) + Mycolate (2 cyclopropanated rings) + Trehalose -> 2 H2O + Trehalose dimycolate (alpha mycolate + methoxymycolate)  (cytosol)

19. TATS
   4 H+ + Hexadecanoate (n-C16:0) + Hepta-methyl triacontanoic acid (C30:0, plus 7 methyl branches) + 2 Octa-methyl tetracontatricosanoic acid (C34:0, 8 methyl-branched carbons) + Trehalose -> 4 H2O + Tetra-acyl trehalose  (cytosol)

20. PATS
   5 H+ + Octadecanoate (n-C18:0) + 4 Tri-methyl lignoceric acid + Trehalose -> 5 H2O + Penta-acyl trehalose  (cytosol)

21. TRIATS
   3 H+ + 2 Octadecanoate (n-C18:0) + Tri-methyl lignoceric acid + Trehalose -> 3 H2O + Tri-acyl trehalose  (cytosol)

22. Trehalose sulfotransferase (TRESULT), EC 2.8.2.37
   3'-Phosphoadenylyl sulfate + Trehalose -> H+ + Adenosine 3',5'-bisphosphate + Trehalose 2 sulfate  (cytosol)
   Genes: Rv1373 or Rv0295c

23. TATSO
   4 H+ + Hexadecanoate (n-C16:0) + Hepta-methyl triacontanoic acid (C30:0, plus 7 methyl branches) + 2 Octa-methyl tetracontatricosanoic acid (C34:0, 8 methyl-branched carbons) + Trehalose 2 sulfate -> 4 H2O + Sulfonated tetra-acyl trehalose  (cytosol)

24. GGLUCT2
   5 L Glutamyl L alanine -> 5-Oxoproline + L-Alanine  (cytosol)

25. Rhamnosyltransferase (LPS O16 antigen biosynthesis) (O16RHAT)
   DTDP-L-rhamnose + Undecaprenyl diphospho N-acetyl-glucosamine -> DTDP + H+ + Rhamanosyl-N-acetylglucosamyl-undecaprenyl diphosphate  (cytosol)
   Genes: wbbL1

26. Galactofuranose transferse (M tb) (GALFT)
   H2O + Rhamanosyl-N-acetylglucosamyl-undecaprenyl diphosphate + 30 UDP-D-galacto-1,4-furanose -> Galactofuranosyl(30)-rhamanosyl-N-acetylglucosamyl-undecaprenyl diphosphate (M tb) + 30 H+ + 30 UDP  (cytosol)
   Genes: glfT2

27. Arabinofuranosyl transferase (M tb) (AFTA)
   Decaprenylphosphoryl-beta-D-arabinofuranose + Galactofuranosyl(30)-rhamanosyl-N-acetylglucosamyl-undecaprenyl diphosphate (M tb) -> Arabinofuranose-galactofuranosyl(30)-rhamanosyl-N-acetylglucosamyl-undecaprenyl diphosphate (M tb) + (E,E,E,E,E,E,E,Z,Z) decaprenyl phosphate  (cytosol)
   Genes: aftA

28. AFE
   Arabinofuranose-galactofuranosyl(30)-rhamanosyl-N-acetylglucosamyl-undecaprenyl diphosphate (M tb) + Arabinan complex (Mtb) -> Arabinan-arabinofuranose-galactofuranosyl(30)-rhamanosyl-N-acetylglucosamyl-undecaprenyl diphosphate (M tb) + H2O  (cytosol)
   Genes: embA and embB and embC

29. GMT1
   (E,E,E,E,E,E,E,Z,Z) decaprenyl phosphate + GDP-D-mannose -> (E,E,E,E,E,E,E,Z,Z) decaprenyl mannose phosphate + GDP  (cytosol)
   Genes: ppm1

30. G16MTM5
   Acyl phosphatidylinositol mannoside tri-mannose (tuberculosis) + (E,E,E,E,E,E,E,Z,Z) decaprenyl mannose phosphate -> Acyl phosphatidylinositol mannoside tetra-mannose (tuberculosis) + (E,E,E,E,E,E,E,Z,Z) decaprenyl phosphate + H+  (cytosol)

31. DCPT2
   5-phosphoarabinose pyrophosphate + (E,E,E,E,E,E,E,Z,Z) decaprenyl phosphate -> Decaprenylphosphoryl-beta-D-5-phosphoarabinofuranose + Diphosphate  (cytosol)

32. DCPDPP2
   Decaprenylphosphoryl-beta-D-5-phosphoarabinofuranose + H2O -> Decaprenylphosphoryl-beta-D-arabinofuranose + Phosphate  (cytosol)

33. G16MTM4
   Acyl phosphatidylinositol mannoside di-mannose (tuberculosis) + (E,E,E,E,E,E,E,Z,Z) decaprenyl mannose phosphate -> Acyl phosphatidylinositol mannoside tri-mannose (tuberculosis) + (E,E,E,E,E,E,E,Z,Z) decaprenyl phosphate + H+  (cytosol)

34. GMT2
   3 GDP-D-mannose + Hexa arabinofuranoside -> 3 GDP + 3 H+ + Mannose capped hexa arabinofuranoside  (cytosol)
   Genes: ppm1

35. ARABF
   12 D Arabinose + 8 Mannose capped hexa arabinofuranoside + 12 Tetra-arabinofuranoside -> Arabinan complex (Mtb) + 32 H2O  (cytosol)

36. Chorismate pyruvate lyase (CHRPL), EC 4.1.3.40
   Chorismate -> 4-Hydroxybenzoate + Pyruvate  (cytosol)
   Genes: Rv2949c

37. AACPS11
   4-Hydroxybenzoate + Acyl carrier protein + ATP -> 4-hydroxybenzoyl ACP + AMP + Diphosphate  (cytosol)

38. FASPHDCA
   4-hydroxybenzoyl ACP + 24 H+ + 8 Malonyl-[acyl-carrier protein] + 16 NADPH -> 8 Acyl carrier protein + 8 CO2 + 8 H2O + 16 NADP+ + Phenol palmitic acid ACP  (cytosol)

39. PREPTTA
   Acyl carrier protein + Phthiocerol precursor bound coenzyme A <-> CoA + Phthiocerol precursor bound ACP  (cytosol)

40. PREPHACPH
   H2O + Phthiocerol precursor bound ACP -> Acyl carrier protein + H+ + Phthiocerol precursor  (cytosol)
   Genes: tesA

41. ARACHTA
   Acyl carrier protein + Arachidyl coenzyme A <-> Eicosanoyl-ACP (n-C20:0) + CoA  (cytosol)

42. PREPTHS
   Eicosanoyl-ACP (n-C20:0) + 14 H+ + 2 Malonyl CoA + 2 (S)-Methylmalonyl-CoA + 10 NADPH -> 2 CO2 + 4 CoA + 5 H2O + 10 NADP+ + Phthiocerol precursor bound ACP  (cytosol)
   Genes: ppsB and ppsC and ppsA and ppsE and ppsD

43. PHTHDLS
   H+ + Phthiocerol precursor -> CO2 + Phthiodolone  (cytosol)

44. PHTHS
   S-Adenosyl-L-methionine + NADPH + Phthiodolone -> S-Adenosyl-L-homocysteine + NADP+ + Phthiocerol A  (cytosol)

45. PDIMAS
   2 H+ + Phthiocerol A + 2 Tetra-methyl octacosanoate -> 2 H2O + Phthiocerol dimycocerosate A (Mtb)  (cytosol)
   Genes: fadD28

46. FACOALPREPH
   ATP + CoA + Phthiocerol precursor <-> AMP + Diphosphate + Phthiocerol precursor bound coenzyme A  (cytosol)
   Genes: fadD26

47. PREPTHS2
   14 H+ + 2 Malonyl CoA + 2 (S)-Methylmalonyl-CoA + 10 NADPH + Phenol palmitic acid ACP -> 2 CO2 + 4 CoA + 5 H2O + 10 NADP+ + Phenolic phthiocerol precursor bound ACP  (cytosol)
   Genes: ppsB and ppsC and ppsA and ppsE and ppsD

48. PREPPACPH
   H2O + Phenolic phthiocerol precursor bound ACP -> Acyl carrier protein + H+ + Phenolic phthiocerol precursor  (cytosol)
   Genes: tesA

49. PHTHDLS2
   H+ + Phenolic phthiocerol precursor -> CO2 + Phenolic phthiodiolone  (cytosol)

50. PHTHS2
   S-Adenosyl-L-methionine + NADPH + Phenolic phthiodiolone -> S-Adenosyl-L-homocysteine + NADP+ + Phenolphtiocerol  (cytosol)

51. PPDIMAS
   2 H+ + Phenolphtiocerol + 2 Tetra-methyl octacosanoate -> 2 H2O + Phenol phthiocerol dimycocerosate (Mtb)  (cytosol)
   Genes: fadD28

52. RPPDIMAS
   DTDP-L-rhamnose + Phenol phthiocerol dimycocerosate (Mtb) -> DTDP + H+ + Rhamnose phenol phthiocerol dimycocerosate (Mtb)  (cytosol)
   Genes: Rv2962c

53. RRPPDIMAS
   DTDP-L-rhamnose + Rhamnose phenol phthiocerol dimycocerosate (Mtb) -> DTDP + H+ + Rhamnose rhamnose phenol phthiocerol dimycocerosate (Mtb)  (cytosol)
   Genes: Rv2958c

54. FRRPPDIMAS
   GDP-L-fucose + Rhamnose rhamnose phenol phthiocerol dimycocerosate (Mtb) -> Fucose rhamnose rhamnose phenol phthiocerol dimycocerosate (Mtb) + GDP + H+  (cytosol)
   Genes: Rv2957

55. PGLS
   4 S-Adenosyl-L-methionine + Fucose rhamnose rhamnose phenol phthiocerol dimycocerosate (Mtb) -> 4 S-Adenosyl-L-homocysteine + 4 H+ + Phenolic glycolipid (Mtb)  (cytosol)

56. CDPPT160
   CDP-1,2-dihexadecanoylglycerol + Myo-Inositol -> CMP + H+ + Phosphatidyl 1D myo inositol  (cytosol)
   Genes: pgsA1

57. CDP-Diacylglycerol pyrophostatase (n-C16:0) (CDAPPA160), EC 3.6.1.26
   CDP-1,2-dihexadecanoylglycerol + H2O -> CMP + 2 H+ + 1,2-dihexadecanoyl-sn-glycerol 3-phosphate  (cytosol)
   Genes: cdh

58. ARI
   5-phosphoarabinose pyrophosphate <-> 5-Phospho-alpha-D-ribose 1-diphosphate  (cytosol)

59. FACOALPHDCA
   ATP + CoA + Phenol palmitic acid <-> AMP + Phenol palmitic coenzyme A + Diphosphate  (cytosol)

60. Fatty-acid--CoA ligase (FACOAL200)
   Arachidic acid + ATP + CoA <-> AMP + Arachidyl coenzyme A + Diphosphate  (cytosol)
   Genes: fadD23 or fadD24

61. FASm220
   Arachidic acid + 3 H+ + (S)-Methylmalonyl-CoA + 2 NADPH -> CO2 + CoA + H2O + Methyl behenic acid + 2 NADP+  (cytosol)
   Genes: mas

62. FASm240
   3 H+ + Methyl behenic acid + (S)-Methylmalonyl-CoA + 2 NADPH -> CO2 + CoA + Dimethyl lignoceric acid + H2O + 2 NADP+  (cytosol)
   Genes: mas

63. FASm260
   Dimethyl lignoceric acid + 3 H+ + (S)-Methylmalonyl-CoA + 2 NADPH -> CO2 + CoA + H2O + 2 NADP+ + Tri-methyl hexacosanoate  (cytosol)
   Genes: mas

64. FASm280
   3 H+ + (S)-Methylmalonyl-CoA + 2 NADPH + Tri-methyl hexacosanoate -> CO2 + CoA + H2O + 2 NADP+ + Tetra-methyl octacosanoate  (cytosol)
   Genes: mas

65. FASm2002
   3 H+ + (S)-Methylmalonyl-CoA + 2 NADPH + Octadecanoate (n-C18:0) -> CO2 + CoA + H2O + Methyl arachidic acid + 2 NADP+  (cytosol)
   Genes: pks17 and pks8

66. FASm2202
   3 H+ + Methyl arachidic acid + (S)-Methylmalonyl-CoA + 2 NADPH -> CO2 + CoA + Di-methyl behenic acid + H2O + 2 NADP+  (cytosol)
   Genes: mas

67. FASm2402
   Di-methyl behenic acid + 3 H+ + (S)-Methylmalonyl-CoA + 2 NADPH -> CO2 + CoA + H2O + 2 NADP+ + Tri-methyl lignoceric acid  (cytosol)
   Genes: mas

68. FASm2602
   3 H+ + (S)-Methylmalonyl-CoA + 2 NADPH + Tri-methyl lignoceric acid -> CO2 + CoA + H2O + 2 NADP+ + Tetra-methyl hexacosanoate  (cytosol)
   Genes: mas

69. FASm2802
   3 H+ + (S)-Methylmalonyl-CoA + 2 NADPH + Tetra-methyl hexacosanoate -> CO2 + CoA + H2O + 2 NADP+ + Penta-methyl octacosanoate  (cytosol)
   Genes: mas

70. FASm300
   3 H+ + (S)-Methylmalonyl-CoA + 2 NADPH + Penta-methyl octacosanoate -> CO2 + CoA + H2O + Hexa-methyl triacontanoic acid (C30:0, plus 6 methyl branches) + 2 NADP+  (cytosol)
   Genes: mas

71. FASm320
   3 H+ + Hexa-methyl triacontanoic acid (C30:0, plus 6 methyl branches) + (S)-Methylmalonyl-CoA + 2 NADPH -> CO2 + CoA + H2O + Hepta-methyl dotriacontanoic acid (7 methyl branches) + 2 NADP+  (cytosol)
   Genes: mas

72. FASm340
   3 H+ + Hepta-methyl dotriacontanoic acid (7 methyl branches) + (S)-Methylmalonyl-CoA + 2 NADPH -> CO2 + CoA + H2O + 2 NADP+ + Octa-methyl tetracontatricosanoic acid (C34:0, 8 methyl-branched carbons)  (cytosol)
   Genes: mas

73. FAH4
   H+ + NADPH + O2 + Octa-methyl tetracontatricosanoic acid (C34:0, 8 methyl-branched carbons) -> H2O + 10 hydroxy octa-methyl tetracontatricosanoic acid (C34:0, 8 methyl-branched carbons, 1 hydroxylated carbon) + NADP+  (cytosol)

74. FASm180
   15 H+ + 4 Malonyl CoA + (S)-Methylmalonyl-CoA + 10 NADPH + Octanoate (n-C8:0) -> 5 CO2 + 5 CoA + 5 H2O + 10-methylstearic acid + 10 NADP+  (cytosol)
   Genes: pks17 and pks8

75. FASm1601
   3 H+ + Hexadecanoate (n-C16:0) + (S)-Methylmalonyl-CoA + 2 NADPH -> CO2 + CoA + H2O + Methyl octadecanoate + 2 NADP+  (cytosol)
   Genes: pks17 and pks8

76. FASm1801
   3 H+ + Methyl octadecanoate + (S)-Methylmalonyl-CoA + 2 NADPH -> CO2 + CoA + Di-methyl arachic acid + H2O + 2 NADP+  (cytosol)
   Genes: pks17 and pks8

77. FASm2001
   Di-methyl arachic acid + 3 H+ + (S)-Methylmalonyl-CoA + 2 NADPH -> CO2 + CoA + H2O + 2 NADP+ + Tri-methyl behenic acid  (cytosol)
   Genes: pks17 and pks8

78. FASm2201
   3 H+ + (S)-Methylmalonyl-CoA + 2 NADPH + Tri-methyl behenic acid -> CO2 + CoA + H2O + 2 NADP+ + Tri-methyl lignoceric acid  (cytosol)
   Genes: mas

79. FASm2401
   3 H+ + (S)-Methylmalonyl-CoA + 2 NADPH + Tri-methyl lignoceric acid -> CO2 + CoA + H2O + 2 NADP+ + Penta-methyl hexacosanoate  (cytosol)
   Genes: mas

80. FASm2601
   3 H+ + (S)-Methylmalonyl-CoA + 2 NADPH + Penta-methyl hexacosanoate -> CO2 + CoA + H2O + Hexa-methyl octacosanoate + 2 NADP+  (cytosol)
   Genes: mas

81. FASm2801
   3 H+ + Hexa-methyl octacosanoate + (S)-Methylmalonyl-CoA + 2 NADPH -> CO2 + CoA + H2O + Hepta-methyl triacontanoic acid (C30:0, plus 7 methyl branches) + 2 NADP+  (cytosol)
   Genes: mas

82. FASm3001
   3 H+ + Hepta-methyl triacontanoic acid (C30:0, plus 7 methyl branches) + (S)-Methylmalonyl-CoA + 2 NADPH -> CO2 + CoA + H2O + 2 NADP+ + Octa-methyl dotriacontanoic acid (C32:0 with 7 methyl branches)  (cytosol)
   Genes: mas

83. D-alanine-D-alanine dipeptidase (ALAALAD), EC 3.4.13.22
   D-Alanyl-D-alanine + H2O -> 2 D-Alanine  (cytosol)
   Genes: dacB1

84. PGSA190
   Cdp diacylglycerol (C19:0, C19:0) + Glycerol 3-phosphate -> CMP + H+ + Phosphatidylglycerophosphate (dituberculostearoyl, C19:0)  (cytosol)
   Genes: pgsA3 or pgsA2

85. PGPP190
   H2O + Phosphatidylglycerophosphate (dituberculostearoyl, C19:0) -> Phosphatidylglycerol (dimethylstearoyl, C19:0) + Phosphate  (cytosol)

86. Phosphatidylglycerol synthase (C16:0,C19:0) (PGSA160190)
   Cdp diacylglycerol (C16:0, C19:0) + Glycerol 3-phosphate -> CMP + H+ + Phosphatidylglycerophosphate (hexadecanoyl, tuberculostearoyl, C16:0, C19:0)  (cytosol)
   Genes: pgsA3 or pgsA2

87. Phosphatidylglycerol phosphate phosphatase (C16:0, C19:0) (PGPP160190)
   H2O + Phosphatidylglycerophosphate (hexadecanoyl, tuberculostearoyl, C16:0, C19:0) -> Phosphatidylglycerol (hexadecanoyl, methylstearoyl) + Phosphate  (cytosol)

88. CLPNS160190
   2 Phosphatidylglycerol (hexadecanoyl, methylstearoyl) <-> Cardiolipin (dihexadecanoyl, dimethylstearoyl) + Glycerol  (cytosol)

89. MANAT3
   Acyl phosphatidylinositol mannoside di-mannose (tuberculosis) + Palmitoyl-CoA (n-C16:0CoA) -> Di-acyl phosphatidylinositol mannoside di-mannose (tuberculosis) + CoA  (cytosol)

90. MANAT2
   Phosphatidylinositol mannoside di-mannose (tuberculosis) + Palmitoyl-CoA (n-C16:0CoA) -> Acyl phosphatidylinositol mannoside di-mannose (tuberculosis) + CoA  (cytosol)
   Genes: Rv2611c

91. MANAT1
   Phosphatidylinositol mannoside (tuberculosis) + Palmitoyl-CoA (n-C16:0CoA) -> Acyl phosphatidylinositol mannoside (tuberculosis) + CoA  (cytosol)
   Genes: Rv2611c

92. Glycolipid 16-alpha-D-mannosyltransferase (G16MTM2)
   Acyl phosphatidylinositol mannoside (tuberculosis) + GDP-D-mannose -> Acyl phosphatidylinositol mannoside di-mannose (tuberculosis) + GDP + H+  (cytosol)
   Genes: mgtA

93. G16MTM9
   Phosphatidylinositol mannoside tetra-mannose (tuberculosis) + GDP-D-mannose -> Phosphatidylinositol mannoside penta-mannose (tuberculosis) + GDP + H+  (cytosol)

94. G16MTM10
   Phosphatidylinositol mannoside penta-mannose (tuberculosis) + GDP-D-mannose -> Phosphatidylinositol mannoside hexa-mannose (tuberculosis) + GDP + H+  (cytosol)

95. G16MTM8
   Phosphatidylinositol mannoside tri-mannose (tuberculosis) + GDP-D-mannose -> Phosphatidylinositol mannoside tetra-mannose (tuberculosis) + GDP + H+  (cytosol)

96. G16MTM7
   Phosphatidylinositol mannoside di-mannose (tuberculosis) + GDP-D-mannose -> Phosphatidylinositol mannoside tri-mannose (tuberculosis) + GDP + H+  (cytosol)

97. G16MTM6
   Phosphatidylinositol mannoside (tuberculosis) + GDP-D-mannose -> Phosphatidylinositol mannoside di-mannose (tuberculosis) + GDP + H+  (cytosol)

98. Glycolipid 1,6-alpha-D-mannosyltransferase (G16MTM1)
   GDP-D-mannose + Phosphatidyl 1D myo inositol (C16:0, C19:0) -> Phosphatidylinositol mannoside (tuberculosis) + GDP + H+  (cytosol)
   Genes: pimA

99. DASYN190190
   CTP + H+ + 1,2-sn-glycerol 3-phosphate -> Cdp diacylglycerol (C19:0, C19:0) + Diphosphate  (cytosol)
   Genes: cdsA

100. CDAPPA190
   Cdp diacylglycerol (C19:0, C19:0) + H2O -> CMP + 2 H+ + 1,2-sn-glycerol 3-phosphate  (cytosol)
   Genes: cdh

101. CDP-diacylglycerol synthetase (C16:0, C19:0) (DASYN160190)
   CTP + H+ + 1,2-sn-glycerol 3-phosphate -> Cdp diacylglycerol (C16:0, C19:0) + Diphosphate  (cytosol)
   Genes: cdsA

102. CDP diacylglycerol inositon 3-phosphatidyltransferase (CDPPT160190)
   Cdp diacylglycerol (C16:0, C19:0) + Myo-Inositol -> CMP + H+ + Phosphatidyl 1D myo inositol (C16:0, C19:0)  (cytosol)
   Genes: pgsA1

103. CDP-Diacylglycerol pyrophostatase (C16:0, C19:0) (CDAPPA160190)
   Cdp diacylglycerol (C16:0, C19:0) + H2O -> CMP + 2 H+ + 1,2-sn-glycerol 3-phosphate  (cytosol)
   Genes: cdh